Organism: Homo sapiens
Source: DIANA-TarBase

Experimentally supported targets (1):
ATP5F1E

microRNA: hsa-miR-3181
